5-fluorocytidine
Mus musculus, Comparative Toxicogenomics Database, MeSH C007745

Interactions in context:
- CDA protein results in increased metabolism of 5-fluorocytidine (PMID 21804305)
